Reaction: N-acetyl-L-citrulline amidohydrolase
KEGG reaction R09107

Equation:
N-Acetyl-L-citrulline + H2O <=> Acetate + L-Citrulline

Compounds:
* H2O (C00001, H2O)
* Acetate (C00033, C2H4O2)
* L-Citrulline (C00327, C6H13N3O3)
* N-Acetyl-L-citrulline (C15532, C8H15N3O4)

Substrate-product pairs:
* L-Citrulline / N-Acetyl-L-citrulline (RC00064)
* Acetate / N-Acetyl-L-citrulline (RC00300)

Pathways:
* Arginine biosynthesis (map00220)
* Metabolic pathways (map01100)
* Biosynthesis of amino acids (map01230)

Modules:
* Arginine biosynthesis, glutamate => acetylcitrulline => arginine (M00845)

Enzymes:
* acetylornithine deacetylase (EC 3.5.1.16)

Orthologs:
* acetylornithine deacetylase (argE, K01438): Arabidopsis AT4G17830; E. coli argE

Cross-references:
* RHEA: 61095
